QKI: innate immunity interactions
Curated in InnateDB. Organism: Homo sapiens.

APP physically associates with QKI (physical association). protein array, PMID 21832049